Data on one enzyme class from the literature (BRENDA) (part 4 of 6)
Reaction: 2 ATP + L-glutamine + hydrogencarbonate + H2O = 2 ADP + phosphate + L-glutamate + Carbamoyl phosphate

Saeed-Kothe, A.; Powers-Lee, S.G. Specificity determining residues in ammonia- and glutamine-dependent carbamoyl phosphate synthetases (2002), J. Biol. Chem., 277, 7231-7238.
Organisms: Escherichia coli
Reaction and mechanism: 2 ATP + L-glutamine + hydrogencarbonate + H2O = 2 ADP + phosphate + L-glutamate + carbamoyl phosphate (in glutamine utilizing enzymes, the hydrolysis of glutamine to yield ammonia is catalyzed at a triad-type glutamine amidotransferase domain)
Natural substrates and products: 2 ATP + L-Gln + HCO3- -> 2 ADP + phosphate + L-Glu + carbamoyl phosphate (the enzyme catalyses the first step in the synthesis of arginine and pyrimidine)
Substrates and products: 2 ATP + L-Gln + HCO3- -> 2 ADP + phosphate + L-Glu + carbamoyl phosphate
Activators (+): ammonia; L-ornithine
Inhibitors (-): UMP
KM: comparison of Km-values for wild-type and mutant enzymes in absence and presence of ornithine
kcat: comparison of kcat-values for wild-type and mutant enzymes in absence and presence of ornithine
Variants: L270K (ammonia-dependent carbamoyl phosphate synthesis activity is very similar to that of the wild-type enzyme, L-glutamine-dependent carbamoyl phosphate synthesis activity is 5fold decreased in comparison to the wild-type enzyme, the glutamine binding is almost entirely abolished); the mutants are constructed to mimic the potentially significant substitutions which is observed in the frog enzyme and to allow determination of the effects of these changes on the glutamine binding ability of enzyme; Q273E (ammonia-dependent carbamoyl phosphate synthesis activity is very similar to that of the wild-type enzyme, L-glutamine-dependent carbamoyl phosphate synthesis activity is equivalent to the wild-type enzyme, but the mutant is 10fold impaired in its L-glutamine binding ability in comparison to wild-type enzyme); Q273E/L270K (ammonia-dependent carbamoyl phosphate synthesis activity is very similar to that of the wild-type enzyme, L-glutamine-dependent carbamoyl phosphate synthesis activity is 25fold decreased in comparison to the wild-type enzyme, the glutamine binding is almost entirely abolished); Q273E/N240S (ammonia-dependent carbamoyl phosphate synthesis activity is very similar to that of the wild-type enzyme, L-glutamine-dependent carbamoyl phosphate synthesis activity is equivalent to the wild-type enzyme)
Purification: wild-type and mutant enzyme

Saeed-Kothe, A.; Powers-Lee, S.G. Gain of glutaminase function in mutants of the ammonia-specific frog carbamoyl phosphate synthetase (2003), J. Biol. Chem., 278, 26722-26726.
Organisms: Escherichia coli
Natural substrates and products: 2 ATP + L-Gln + HCO3- -> 2 ADP + phosphate + L-Glu + carbamoyl phosphate (the product carbamoyl phosphate is utilized for the arginine biosynthesis)
Substrates and products: 2 ATP + L-Gln + HCO3- -> 2 ADP + phosphate + L-Glu + carbamoyl phosphate; 2 ATP + NH4+ + HCO3- -> 2 ADP + phosphate + carbamoyl phosphate
KM: 0.05 mM for ATP (glutamine-dependent ADP formation); 0.06 mM for ATP (ammonia-dependent ADP formation); 0.17 mM for L-glutamine; 111 mM for ammonia
kcat: 2.2 s-1 for ATP (ammonia-dependent ADP formation); 5.1 s-1 for ammonia; 6.8 s-1 for ATP (glutamine-dependent ADP formation); 9.4 s-1 for L-glutamine

Saha, N.; Das, L.; Dutta, S. Types of carbamyl phosphate synthetases and subcellular localization of urea cycle and related enzymes in air-breathing walking catfish, Clarias batrachus (1999), J. Exp. Zool., 283, 121-130.
Organisms: Clarias batrachus
Natural substrates and products: 2 ATP + L-Gln + HCO3- -> 2 ADP + phosphate + L-Glu + carbamoyl phosphate (enzyme is a key enzyme in the pyrimidine nucleotide and arginine biosynthetic pathways)
Substrates and products: 2 ATP + L-Gln + HCO3- -> 2 ADP + phosphate + L-Glu + carbamoyl phosphate; 2 ATP + NH4+ + HCO3- -> 2 ADP + phosphate + carbamoyl phosphate
Activators (+): N-acetyl-L-glutamate (only CPS III)
Inhibitors (-): UMP (only CPS II)
KM: 0.46 mM for L-glutamine (pH 7.5, 30°C); 2.2 mM for ammonia (pH 7.5, 30°C)
Localisation: cytosol (CPS II); mitochondrion (CPS III)
Purification: recombinant wild-type and mutant enzymes

Delannay, S.; Charlier, D.; Tricot, C.; Villeret, V.; Pierard, A.; Stalon, V. Serine 948 and threonine 1042 are crucial residues for allosteric regulation of Escherichia coli carbamoylphosphate synthetase and illustrate coupling effects of activation and inhibition pathways (1999), J. Mol. Biol., 286, 1217-1228.
Organisms: Escherichia coli
Reaction and mechanism: 2 ATP + L-glutamine + hydrogencarbonate + H2O = 2 ADP + phosphate + L-glutamate + carbamoyl phosphate (two residues, Ser948 and Thr1042, appear crucial for allosteric regulation of enzyme)
Natural substrates and products: 2 ATP + L-Gln + HCO3- -> 2 ADP + phosphate + L-Glu + carbamoyl phosphate (enzyme is a key enzyme in the pyrimidine nucleotide and arginine biosynthetic pathways)
Substrates and products: 2 ATP + L-Gln + HCO3- -> 2 ADP + phosphate + L-Glu + carbamoyl phosphate
Activators (+): IMP; L-ornithine
Inhibitors (-): UMP
Ki: 0.005 mM for UMP (pH 7.5, 37°C, value of wild-type enzyme in comparison to values of mutant enzymes)
KM: 0.12 mM for L-glutamine (pH 7.5, 37°C, value of wild-type enzyme in comparison to values of mutant enzymes); 1.2 mM for HCO3- (pH 7.5, 37°C, value of wild-type enzyme in comparison to values of mutant enzymes)
Variants: A182V (reduced apparent affinity for HCO3-, sensitivity toward UMP is unchanched in comparison to wild-type enzyme); A182V/S948F (mutant is insensitive towards pyrimidine and purine nucleosides, activation by ornithine, although the affinity for this ligand is fivefold reduced in comparison to wild-type enzyme); G824D (strongly reduced affinity for ornithine in comparison to wild-type enzyme); P165S (reduced apparent affinity for HCO3-, sensitivity toward UMP is increased in comparison to wild-type enzyme); P170L (reduced apparent affinity for HCO3-, sensitivity toward UMP is increased in comparison to wild-type enzyme); P360L (UMP still inhibits the activity of the mutant enzyme, 30fold reduced affinity for ornithine and 20fold reduced affinity for IMP in comparison to wild-type enzyme); S743N (minor modification of kinetic parameters in comparison to wild-type enzyme); S743N/G824D (strongly reduced affinity for ornithine in comparison to wild-type enzyme); S948F (mutant enzyme is unsensitive to UMP and IMP, but is still activated by ornithine, although to a reduced extent); T1042I (greatly reduced activation by ornithine, the affinities for both UMP and IMP are reduced in comparison to wild-type enzyme in comparison to wild-type enzyme); T1042I (mutation reduces activation by ornithine, the mutated enzyme is still sensitive to UMP and IMP); T800F (reduced affinity for ornithine, increased sensitivity for UMP in comparison to wild-type enzyme)
Cloning: cloning of car B wild-type and mutant enzymes
Purification: recombinant wild-type and mutant enzymes

Simmons, A.J.; Rawls, J.M.; Piskur, J.; Davidson, J.N. A mutation that uncouples allosteric regulation of carbamyl phosphate synthetase in Drosophila (1999), J. Mol. Biol., 287, 277-285.
Organisms: Drosophila melanogaster
Substrates and products: 2 ATP + L-Gln + HCO3- -> 2 ADP + phosphate + L-Glu + carbamoyl phosphate
Inhibitors (-): UTP (slight UTP inhibition of SU(b) mutant enzyme is probably due to the chelating of Mg2+ by UTP)
KM: 0.04 mM for L-glutamine (pH 7.4, 30°C, Su(b) mutant); 0.057 mM for L-glutamine (pH 7.4, 30°C, wild-type enzyme); 2.4 mM for HCO3- (pH 7.4, 30°C, Su(b) mutant); 3 mM for HCO3- (pH 7.4, 30°C, wild-type enzyme)
Variants: supressor of black mutation, Su(b), which causes a loss of UTP feedback inhibition, is a missense mutation resulting in a glutamate to lysine substitution within the second ATP binding site of enzyme
Purification: partial

Fresquet, V.; Mora, P.; Rochera, L.; Ramon-Maiques, S.; Rubio, V.; Cervera, J. Site-directed mutagenesis of the regulatory domain of Escherichia coli carbamoyl phosphate synthetase identifies crucial residues for allosteric regulation and for transduction of the regulatory signals (2000), J. Mol. Biol., 299, 979-991.
Organisms: Escherichia coli, Escherichia coli L814
Natural substrates and products: 2 ATP + L-Gln + HCO3- -> 2 ADP + phosphate + L-Glu + carbamoyl phosphate (enzyme is a key enzyme in the pyrimidine nucleotide and arginine biosynthetic pathways) [Escherichia coli, Escherichia coli L814]
Substrates and products: 2 ATP + L-Gln + HCO3- -> 2 ADP + phosphate + L-Glu + carbamoyl phosphate [Escherichia coli, Escherichia coli L814]; 2 ATP + NH4+ + HCO3- -> 2 ADP + phosphate + carbamoyl phosphate [Escherichia coli, Escherichia coli L814]
Activators (+): IMP (the IMP activator and the UMP inhibitor bind to the same site on the enzyme) [Escherichia coli]; ornithine [Escherichia coli]
Inhibitors (-): UMP (the IMP activator and the UMP inhibitor bind to the same site on the enzyme) [Escherichia coli]
Ki: 0.0018 mM for UMP (pH 8.0, 37°C, wild-type enzyme in comparison to mutant enzymes) [Escherichia coli]
Variants: G1008A (mutation abolishs IMP activation and UMP inhibition in comparison to wild-type enzyme) [Escherichia coli]; G997A (mutation abolishs IMP activation and UMP inhibition in comparison to wild-type enzyme) [Escherichia coli]; H995A (mutation has little effect on enzyme activity in comparison to wild-type enzyme) [Escherichia coli]; K1061A (mutation abolishs IMP activation and UMP inhibition in comparison to wild-type enzyme) [Escherichia coli]; K954A (mutation has little effect on enzyme activity in comparison to wild-type enzyme) [Escherichia coli]; K993A (mutation reduces enzyme activity in comparison to wild-type enzyme) [Escherichia coli]; K993W (mutation has little effect on enzyme activity in comparison to wild-type enzyme) [Escherichia coli]; K993W/H995A (mutation abolishs IMP activation and UMP inhibition in comparison to wild-type enzyme) [Escherichia coli]; L990A (mutation abolishs IMP activation and UMP inhibition in comparison to wild-type enzyme) [Escherichia coli]; R1020A (mutation has little effect on enzyme activity in comparison to wild-type enzyme) [Escherichia coli]; R1021A (mutation has little effect on enzyme activity in comparison to wild-type enzyme) [Escherichia coli]; S948A (mutation has little effect on enzyme activity in comparison to wild-type enzyme) [Escherichia coli]; T974A (mutation abolishs IMP activation and UMP inhibition in comparison to wild-type enzyme) [Escherichia coli]; V991A (mutation has little effect on enzyme activity in comparison to wild-type enzyme) [Escherichia coli]; V994A (mutation reduces enzyme activity in comparison to wild-type enzyme) [Escherichia coli]
Subunits: dimer (1 * 41400 + 1 * 117700, the large subunit catalyses the carbamoyl phosphate synthesis from ammonia in three steps, and binds the effectors in its 15000 domain) [Escherichia coli]
Molecular weight: 41400 Da (1 * 41400 + 1 * 117700, the large subunit catalyses the carbamoyl phosphate synthesis from ammonia in three steps, and binds the effectors in its 15000 domain) [Escherichia coli]; 117700 Da (1 * 41400 + 1 * 117700, the large subunit catalyses the carbamoyl phosphate synthesis from ammonia in three steps, and binds the effectors in its 15000 domain) [Escherichia coli]
Cloning: expression in Echerichia coli [Escherichia coli]
Purification: recombinant wild-type and mutant enzymes [Escherichia coli]

Kim, J.; Raushel, F.M. Access to the carbamate tunnel of carbamoyl phosphate synthetase (2004), Arch. Biochem. Biophys., 425, 33-41.
Organisms: Escherichia coli
Substrates and products: 2 ATP + L-Gln + HCO3- -> 2 ADP + phosphate + L-Glu + carbamoyl phosphate; 2 ATP + NH4+ + HCO3- -> 2 ADP + phosphate + carbamoyl phosphate
KM: 0.11 mM for Gln (mutant enzyme E916Q, Gln-dependent ATP hydrolysis); 0.12 mM for Gln (wild-type enzyme, Gln-dependent ATP hydrolysis); 0.14 mM for Gln (mutant enzyme E383QE916Q, Gln-dependent ASTP hydrolysis); 0.15 mM for Gln (mutant enzyme E383Q,Gln-dependent ATP hydrolysis); 0.22 mM for ATP (mutant enzyme E306A, Gln-dependent ATP hydrolysis); 0.4 mM for ATP (mutant enzyme R848A, Gln-dependent ATP hydrolysis); 110 mM for NH4+ (mutant enzyme E383Q, NH4Cl-dependent ATP hydrolysis); 130 mM for NH4+ (wild-type enzyme, NH4Cl-dependent ATP hydrolysis); 160 mM for NH4+ (mutant enzyme E916Q, NH4Cl-dependent ATP hydrolysis)
kcat: 0.097 s-1 for NH4+ (mutant enzyme E25Q/E383Q/E604Q, NH4Cl-dependent ATP hydrolysis); 0.1 s-1 for Gln (mutant enzyme E306A, Gln-dependent ATP hydrolysis); 0.12 s-1 for NH4+ (mutant enzyme E577Q, NH4Cl-dependent ATP hydrolysis); 0.15 s-1 for Gln (mutant enzyme E25Q/E383Q/E604Q, Gln-dependent ATP hydrolysis); 0.17 s-1 for Gln (mutant enzyme E577Q, Gln-dependent ATP hydrolysis); 0.32 s-1 for Gln (mutant enzyme E25Q/E383Q, Gln-dependent ATP hydrolysis); 0.51 s-1 for NH4+ (mutant enzyme E25Q/E383Q, NH4Cl-dependent ATP hydrolysis); 0.95 s-1 for Gln (mutant enzyme R848A, Gln-dependent ATP hydrolysis); 1.3 s-1 for NH4+ (mutant enzyme E604Q, NH4Cl-depebndent ATP hydrolysis); 1.3 s-1 for NH4+ (mutant enzyme E916Q, NH4Cl-dependent ATP hydrolysis); 1.5 s-1 for Gln (mutant enzyme E604Q, Gln-dependent ATP hydrolysis); 1.7 s-1 for NH4+ (mutant enzyme E383Q, NH4Cl-dependent ATP hydrolysis); 3.2 s-1 for Gln (mutant enzyme E383Q,Gln-dependent ATP hydrolysis); 3.9 s-1 for NH4+ (wild-type enzyme, NH4Cl-dependent ATP hydrolysis); 4 s-1 for Gln (mutant enzyme E383QE916Q, Gln-dependent ATP hydrolysis); 4 s-1 for Gln (wild-type enzyme, Gln-dependent ATP hydrolysis); 4.2 s-1 for Gln (mutant enzyme E916Q, Gln-dependent ATP hydrolysis)
Variants: E25Q/E383Q (46.7fold decreased turnover number for carbamoyl-phosphate synthesis); E25Q/E383Q/E604Q (more than 700fold decreased turnover number for carbamoyl-phosphate synthesis); E383Q (1.1fold decreased turnover number for carbamoyl-phosphate synthesis); E383Q/E916Q (3.9fold decreased turnover number for carbamoyl-phosphate synthesis); E577Q (437.5fold decreased turnover number for carbamoyl-phosphate synthesis); E604Q (3.7fold decreased turnover number for carbamoyl-phosphate synthesis); E916Q (6.7fold decreased turnover number for carbamoyl-phosphate synthesis); R306A (more than 700fold decreased turnover number for carbamoyl-phosphate synthesis); R848A (233fold decreased turnover number for carbamoyl-phosphate synthesis)
Cloning: the plasmids containing the carAB genes are transformed in the RC50 cell line of Escherichia coli for expression of the wild-type and mutant forms of CPS

Simmons, C.Q.; Simmons, A.J.; Haubner, A.; Ream, A.; Davidson, J.N. Substitutions in hamster CAD carbamoyl-phosphate synthetase alter allosteric response to 5-phosphoribosyl-alpha-pyrophosphate (PRPP) and UTP (2004), Biochem. J., 378, 991-998.
Organisms: Cricetulus griseus
Substrates and products: 2 ATP + L-Gln + HCO3- -> 2 ADP + phosphate + L-Glu + carbamoyl phosphate
Activators (+): 5-phospho-alpha-D-ribose 1-diphosphate (activates wild-type enzyme)
Inhibitors (-): UTP
Source tissue: CHO-K1 cell (G9C line)
Variants: K954E (enzyme activity in absence of effectors is slightly lower when compared with the enzyme from wild-type. UTP inhibition is reduced); S974A (under conditions of saturating Utp (2 mM), mutant enzyme shows similar degree of inhibition as wild-type enzyme. Activation by 5-phosphoribosyl-alpha-pyrophosphate is completely abolished at 0.05 mM, a concentration where near maximal activation is observed with wild-type enzyme)

Kim, J.; Raushel, F.M. Perforation of the tunnel wall in carbamoyl phosphate synthetase derails the passage of ammonia between sequential active sites (2004), Biochemistry, 43, 5334-5340.
Organisms: Escherichia coli
Substrates and products: 2 ATP + L-Gln + HCO3- -> 2 ADP + phosphate + L-Glu + carbamoyl phosphate (carbamoyl phosphate synthetase contains an internal molecular tunnel, which has been proposed to facilitate the translocation of reaction intermediates from one active site to another. Ammonia, the product from the hydrolysis of glutamine in the small subunit, is apparently transported to the next active site in the large subunit of CPS over a distance of about 45 Å. The ammonia tunnel that connects these two active sites provides a direct path for the guided diffusion of ammonia and protection from protonation); 2 ATP + NH4+ + HCO3- -> 2 ADP + phosphate + carbamoyl phosphate (the enzyme is able to utilize external NH4+ as an alternative nitrogen source when glutamine is absent)
KM: 0.11 mM for L-Gln (pH 7.6, wild-type enzyme); 0.19 mM for L-Gln (pH 7.6, mutant alphaD362A); 0.36 mM for L-Gln (pH 7.6, mutant alphaP360A/alphaH361A); 4.7 mM for L-Gln (pH 7.6, mutant betaQ262A/betaR265A); 7.6 mM for L-Gln (pH 7.6, mutant betaR265A); 7.8 mM for L-Gln (pH 7.6, mutant alphaD362A/betaR265A); 12 mM for NH4+ (pH 7.6, mutant alphaP360A/alphaH361A/betaR265A); 14.9 mM for L-Gln (pH 7.6, mutant betaQ262A/betaR265A/betaN266A); 24 mM for NH4+ (pH 7.6, mutant alphaD362A); 26 mM for NH4+ (pH 7.6, mutant betaQ262A/betaR265A); 26 mM for NH4+ (pH 7.6, mutant betaR265A); 59 mM for NH4+ (pH 7.6, mutant alphaD362A/betaR265A); 130 mM for NH4+ (pH 7.6, wild-type enzyme)
kcat: 0.005 s-1 for L-Gln (pH 7.6, mutant alphaP360A/alphaH361A/betaR265A); 0.88 s-1 for L-Gln (pH 7.6, mutant betaQ262A/betaR265A/betaN266A); 1 s-1 for L-Gln (pH 7.6, mutant betaQ262A/betaR265A); 1.1 s-1 for L-Gln (pH 7.6, mutant betaR265A); 1.2 s-1 for L-Gln (pH 7.6, mutant alphaD362A/betaR265A); 1.4 s-1 for L-Gln (pH 7.6, wild-type enzyme); 1.9 s-1 for NH4+ (pH 7.6, wild-type enzyme); 2 s-1 for NH4+ (pH 7.6, mutant alphaP360A/alphaH361A); 2.3 s-1 for L-Gln (pH 7.6, mutant alphaP360A/alphaH361A); 2.4 s-1 for L-Gln (pH 7.6, mutant alphaD362A); 2.5 s-1 for NH4+ (pH 7.6, mutant alphaP360A/alphaH361A/betaR265A); 2.5 s-1 for NH4+ (pH 7.6, mutant betaR265A); 3.6 s-1 for NH4+ (pH 7.6, mutant betaQ262A/betaR265A); 3.8 s-1 for NH4+ (pH 7.6, mutant alphaD362A); 5.8 s-1 for NH4+ (pH 7.6, mutant alphaD362A/betaR265A)
Variants: D362A (mutation in alpha subunit, 2fold increase in turnover number for NH4+, 5.4fold decrease in KM-value for NH4+, 1.7fold increase in turnover number for Gln, 1.7fold increase in KM-value for Gln); D362A/betaR265A (mutation S362A in alpha-subunit, mutation R265A in beta-subunit,3fold increase in turnover number for NH4+, 2.2fold decrease in KM-value for NH4+, 1.2fold decrease in turnover number for Gln, 71fold increase in KM-value for Gln); P360A/H361A (mutation in beta-subunit, turnover number for NH4+ is nearly identical to wild-type value, 1.6fold increase in turnover number for Gln, 3.2fold increase in KM-value for Gln); P360A/H361A/R265A (mutations P360A and H361A in alpha-subunit, mutation R265A in beta-subunit, mutant enzyme is unable to utilize glutamine for the synthesis of carbamoyl phosphate1.3fold increase in turnover number for NH4+, 11.8fold decrease in KM-value for NH4+); Q262A/R265A (mutation in beta-subunit 1.9fold increase in turnover number for NH4+, 5fold decrease in KM-value for NH4+, 1.4fold decrease in turnover number for Gln, 43fold increase in KM-value for Gln); Q262A/R265A/N266A (mutation in beta-subunit, 1.6fold decrease in turnover number for Gln, 13.5fold increase in KM-value for Gln); R265A (mutation in beta-subunit, 1.3fold increase in turnover number for NH4+, 5fold decrease in KM-value for NH4+, 1.3fold decrease in turnover number for Gln, 69fold increase in KM-value for Gln)

Serre, V.; Penverne, B.; Souciet, J.L.; Potier, S.; Guy, H.; Evans, D.; Vicart, P.; Herve, G. Integrated allosteric regulation in the S. cerevisiae carbamylphosphate synthetase - aspartate transcarbamylase multifunctional protein (2004), BMC Biochem., 5, 6.
Organisms: Saccharomyces cerevisiae
Inhibitors (-): UTP (competitive, feedback inhibitor, binds to a regulatory site located in the vicinity of the carbamylphosphate synthetase catalytic subsite)
Variants: D1220Y (aspartate transcarbamylase activity of the multifunctional mutant protein carbamylphosphate synthetase/aspartate transcarbamylase is no longer inhibited by UTP, carbamylphosphate synthetase activity retains fully sensitive to this effector); N1094D (aspartate transcarbamylase activity of the multifunctional mutant protein carbamylphosphate synthetase/aspartate transcarbamylase is no longer inhibited by UTP, carbamylphosphate synthetase activity retains fully sensitive to this effector); R1076S (aspartate transcarbamylase activity of the multifunctional mutant protein carbamylphosphate synthetase/aspartate transcarbamylase is no longer inhibited by UTP, carbamylphosphate synthetase activity retains fully sensitive to this effector); Y1096C (aspartate transcarbamylase activity of the multifunctional mutant protein carbamylphosphate synthetase/aspartate transcarbamylase is no longer inhibited by UTP, carbamylphosphate synthetase activity retains fully sensitive to this effector); Y1112L (aspartate transcarbamylase activity of the multifunctional mutant protein carbamylphosphate synthetase/aspartate transcarbamylase is no longer inhibited by UTP, carbamylphosphate synthetase activity retains fully sensitive to this effector)

Yefimenko, I.; Fresquet, V.; Marco-Marin, C.; Rubio, V.; Cervera, J. Understanding carbamoyl phosphate synthetase deficiency: impact of clinical mutations on enzyme functionality (2005), J. Mol. Biol., 349, 127-141.
Organisms: Escherichia coli
Substrates and products: 2 ATP + L-Gln + HCO3- -> 2 ADP + phosphate + L-Glu + carbamoyl phosphate
KM: 0.22 mM for ATP (pH 8.0, 37°C, wild-type enzyme); 0.32 mM for ATP (pH 8.0, 25°C, wild-type enzyme); 0.45 mM for ATP (pH 8.0, 25°C, mutant enzyme Q262P); 0.64 mM for HCO3- (pH 8.0, 37°C, mutant enzyme P360L); 0.76 mM for HCO3- (pH 8.0, 25°C, mutant enzyme Q262P); 0.76 mM for ATP (pH 8.0, 37°C, mutant enzyme R675L); 0.87 mM for ATP (pH 8.0, 37°C, mutant enzyme A126M); 1.14 mM for ATP (pH 8.0, 37°C, mutant enzyme R169H); 1.33 mM for HCO3- (pH 8.0, 25°C, wild-type enzyme); 1.9 mM for HCO3- (pH 8.0, 37°C, wild-type enzyme); 3.02 mM for ATP (pH 8.0, 37°C, mutant enzyme V640R); 3.65 mM for HCO3- (pH 8.0, 37°C, mutant enzyme V640R); 4.46 mM for HCO3- (pH 8.0, 37°C, mutant enzyme R675L); 8.13 mM for ATP (pH 8.0, 37°C, mutant enzyme S789P); 8.36 mM for ATP (pH 8.0, 37°C, mutant enzyme P360L); 12.6 mM for HCO3- (pH 8.0, 37°C, mutant enzyme R169H); 23.8 mM for HCO3- (pH 8.0, 37°C, mutant enzyme S789P); 32.5 mM for HCO3- (pH 8.0, 37°C, mutant enzyme A126M)
Variants: A126M (mutation in large subunit significantly decreases synthesis of carbamoyl phosphate without completely inactivating the enzyme); N301K (mutation in large subunit significantly decreases synthesis of carbamoyl phosphate without completely inactivating the enzyme); P360L (mutation in large subunit significantly decreases synthesis of carbamoyl phosphate without completely inactivating the enzyme); Q262P (mutation causes marked enzyme instability, mutation in large subunit significantly decreases synthesis of carbamoyl phosphate without completely inactivating the enzyme); R169H (mutation in large subunit significantly decreases synthesis of carbamoyl phosphate without completely inactivating the enzyme); R675L (mutation in large subunit significantly decreases synthesis of carbamoyl phosphate without completely inactivating the enzyme); S789P (mutation in large subunit significantly decreases synthesis of carbamoyl phosphate without completely inactivating the enzyme); V640R (mutation in large subunit significantly decreases synthesis of carbamoyl phosphate without completely inactivating the enzyme)

Kapatral, V.; Campbell, J.W.; Minnich, S.A.; Thomson, N.R.; Matsumura, P.; Pruss, B.M. Gene array analysis of Yersinia enterocolitica FlhD and FlhC: regulation of enzymes affecting synthesis and degradation of carbamoylphosphate (2004), Microbiology, 150, 2289-2300.
Organisms: Yersinia enterocolitica
Natural substrates and products: the gene for carbamoylphosphate synthetase (carAB) is induced by FlhD and FlhC

Lindsey-Boltz, L.A.; Wauson, E.M.; Graves, L.M.; Sancar, A. The human Rad9 checkpoint protein stimulates the carbamoyl phosphate synthetase activity of the multifunctional protein CAD (2004), Nucleic Acids Res., 32, 4524-4530.
Organisms: Homo sapiens
Substrates and products: 2 ATP + L-Gln + HCO3- -> 2 ADP + phosphate + L-Glu + carbamoyl phosphate
Activators (+): human Rad9 checkpoint protein (stimulates the carbamoyl phosphate synthetase activity of the multifunctional protein CAD. Rad9 binds to the Cpsase domain, and, moreover, this binding results in a 2fold stimulation of the CPSase activity of CAD)

Thoden, J.B.; Huang, X.; Kim, J.; Raushel, F.M.; Holden, H.M. Long-range allosteric transitions in carbamoyl phosphate synthetase (2004), Protein Sci., 13, 2398-2405.
Organisms: Escherichia coli
Substrates and products: 2 ATP + L-Gln + HCO3- -> 2 ADP + phosphate + L-Glu + carbamoyl phosphate
Variants: C248D (partial glutaminase activity of the mutant protein is increased 40fold relative to the wild-type enzyme)
Subunits: the enzyme consists of two polypeptide chains referred to as small and large subunits, which contain a total of three separate active sites that are connected by an intramolecular tunnel
Crystal structure: C248D mutant of small subunit, crystals are grown at 4°C by batch from 8% poly(ethylene glycol) 8000, 0.65 M tetraethylammonium chloride, 0.5 mM MnCl2, 100 mM KCl, 1.5 mM ADP, 25 mM GEPES, pH 7.4, 0.5 mM L-Orn. The crystals belong to the space group P2(1)2(1)2(1) with unit cell dimensions of a = 151.1 A, b = 164.2 A, and c = 331.5A and one complete (alphabeta)4-heeterotetramer per asymmetric unit

Kothe, M.; Powers-Lee, S.G. Nucleotide recognition in the ATP-grasp protein carbamoyl phosphate synthetase (2004), Protein Sci., 13, 466-475.
Organisms: Escherichia coli
Substrates and products: 2 ATP + L-Gln + HCO3- -> 2 ADP + phosphate + L-Glu + carbamoyl phosphate
KM: 0.004 mM for ATP (pH 7.6, 25°C, HCO3(-)-dependent ATPase, mutant F755A); 0.005 mM for ATP (pH 7.6, 25°C, HCO3(-)-dependent ATPase, wild-type enzyme); 0.006 mM for ATP (pH 7.6, 25°C, HCO3(-)-dependent ATPase, mutant D207A); 0.007 mM for ATP (pH 7.6, 25°C, HCO3(-)-dependent ATPase, mutant D753A); 0.008 mM for ATP (pH 7.6, 25°C, HCO3(-)-dependent ATPase, mutant D753N); 0.009 mM for ATP (pH 7.6, 25°C, HCO3(-)-dependent ATPase, mutant D207N); 0.009 mM for ATP (pH 7.6, 25°C, HCO3(-)-dependent ATPase, mutant P690Q); 0.015 mM for ATP (pH 7.6, 25°C, Gln-dependent ATPase, mutant D207A); 0.016 mM for ATP (pH 7.6, 25°C, HCO3(-)-dependent ATPase, mutant S209A); 0.02 mM for ATP (pH 7.6, 25°C, Gln-dependent ATPase, mutant D207N); 0.02 mM for ATP (pH 7.6, 25°C, HCO3(-)-dependent ATPase, mutant I211S); 0.021 mM for ATP (pH 7.6, 25°C, HCO3(-)-dependent ATPase, mutant A144Q/D207A); 0.029 mM for ATP (pH 7.6, 25°C, Gln-dependent ATPase, wild-type enzyme); 0.031 mM for ATP (pH 7.6, 25°C, Gln-dependent ATPase, mutant S209A); 0.034 mM for ATP (pH 7.6, 25°C, HCO3(-)-dependent ATPase, mutant A144Q); 0.0383 mM for ATP (pH 7.6, 25°C, Gln-dependent ATPase, mutant P690Q); 0.064 mM for ATP (pH 7.6, 25°C, Gln-dependent ATPase, mutant D753A); 0.072 mM for ATP (pH 7.6, 25°C, Gln-dependent ATPase, mutant I211S); 0.121 mM for ATP (pH 7.6, 25°C, Gln-dependent ATPase, mutant D753N); 0.135 mM for ATP (pH 7.6, 25°C, Gln-dependent ATPase, mutant F755A); 0.154 mM for ATP (pH 7.6, 25°C, Gln-dependent ATPase, mutant A144Q/D207A); 0.285 mM for ATP (pH 7.6, 25°C, Gln-dependent ATPase, mutant A144Q)
kcat: 0.06 s-1 for ATP (pH 7.6, 25°C, HCO3(-)-dependent ATPase, mutant D207N); 0.07 s-1 for ATP (pH 7.6, 25°C, HCO3(-)-dependent ATPase, mutant F755A); 0.09 s-1 for ATP (pH 7.6, 25°C, HCO3(-)-dependent ATPase, mutant P690Q); 0.09 s-1 for ATP (pH 7.6, 25°C, HCO3(-)-dependent ATPase, wild-type enzyme); 0.1 s-1 for ATP (pH 7.6, 25°C, HCO3(-)-dependent ATPase, mutant A144Q); 0.11 s-1 for ATP (pH 7.6, 25°C, HCO3(-)-dependent ATPase, mutant D207A); 0.12 s-1 for ATP (pH 7.6, 25°C, HCO3(-)-dependent ATPase, mutant A144Q/D207A); 0.13 s-1 for ATP (pH 7.6, 25°C, HCO3(-)-dependent ATPase, mutant D753N); 0.14 s-1 for ATP (pH 7.6, 25°C, HCO3(-)-dependent ATPase, mutant D753A); 0.29 s-1 for ATP (pH 7.6, 25°C, HCO3(-)-dependent ATPase, mutant I211S); 0.35 s-1 for ATP (pH 7.6, 25°C, HCO3(-)-dependent ATPase, mutant S209A); 1.51 s-1 for ATP (pH 7.6, 25°C, Gln-dependent ATPase, mutant D207A); 1.65 s-1 for ATP (pH 7.6, 25°C, Gln-dependent ATPase, mutant D207N); 1.7 s-1 for ATP (pH 7.6, 25°C, Gln-dependent ATPase, mutant A144Q/D207A); 1.71 s-1 for ATP (pH 7.6, 25°C, Gln-dependent ATPase, mutant D753A); 2.43 s-1 for ATP (pH 7.6, 25°C, Gln-dependent ATPase, mutant S209A); 3.94 s-1 for ATP (pH 7.6, 25°C, Gln-dependent ATPase, mutant A144Q); 4.04 s-1 for ATP (pH 7.6, 25°C, Gln-dependent ATPase, wild-type enzyme); 4.77 s-1 for ATP (pH 7.6, 25°C, Gln-dependent ATPase, mutant I211S); 5.18 s-1 for ATP (pH 7.6, 25°C, Gln-dependent ATPase, mutant F755A); 5.6 s-1 for ATP (pH 7.6, 25°C, Gln-dependent ATPase, mutant D753N); 9.01 s-1 for ATP (pH 7.6, 25°C, Gln-dependent ATPase, mutant P690Q)
Variants: A144Q (mutant enzyme retains ATP specificity); D207A (mutant enzyme retains ATP specificity); D207N (mutant enzyme retains ATP specificity); D753A (mutant enzyme retains ATP specificity); D753N (mutant enzyme retains ATP specificity); F755A (mutant enzyme retains ATP specificity); I211S (mutant enzyme retains ATP specificity); P690Q (mutant enzyme retains ATP specificity); S209A (mutant enzyme retains ATP specificity)

Kothe, M.; Purcarea, C.; Guy, H.I.; Evans, D.R.; Powers-Lee, S.G. Direct demonstration of carbamoyl phosphate formation on the C-terminal domain of carbamoyl phosphate synthetase (2005), Protein Sci., 14, 37-44.
Organisms: Methanocaldococcus jannaschii
Substrates and products: 2 ATP + L-Gln + HCO3- -> 2 ADP + phosphate + L-Glu + carbamoyl phosphate (cross-talk between domain N and C is required for product release from subunit C)
Subunits: x * 56000 (subunit N) + x * 71000 (subunit C), SDS-PAGE
Molecular weight: 56000 Da (x * 56000 (subunit N) + x * 71000 (subunit C), SDS-PAGE); 71000 Da (x * 56000 (subunit N) + x * 71000 (subunit C), SDS-PAGE)
Cloning: subcloning of each of the subunits into the pET-28b vector, expression in Escherichia coli

Johnson, J.L.; West, J.K.; Nelson, A.D.; Reinhart, G.D. Resolving the fluorescence response of Escherichia coli carbamoyl phosphate synthetase: mapping intra- and intersubunit conformational changes (2007), Biochemistry, 46, 387-397.
Organisms: Escherichia coli
Substrates and products: 2 ATP + L-Gln + HCO3- -> 2 ADP + phosphate + L-Glu + carbamoyl phosphate
Cofactors: ATP
KM: 0.44 mM for ATP (wild type enzyme, at 25°C in 50 mM HEPES buffer, pH 7.5); 0.51 mM for ATP (mutant enzyme W437T, at 25°C in 50 mM HEPES buffer, pH 7.5); 0.75 mM for ATP (mutant enzyme W213T, at 25°C in 50 mM HEPES buffer, pH 7.5); 1.28 mM for ATP (mutant enzyme W71T, at 25°C in 50 mM HEPES buffer, pH 7.5); 1.34 mM for ATP (mutant enzyme W461T, at 25°C in 50 mM HEPES buffer, pH 7.5); 1.57 mM for ATP (mutant enzyme W170T, at 25°C in 50 mM HEPES buffer, pH 7.5); 1.94 mM for ATP (mutant enzyme W175T, at 25°C in 50 mM HEPES buffer, pH 7.5)
Variants: W170T (increased Km compared to the wild type enzyme); W175T (increased Km compared to the wild type enzyme); W213T (increased Km compared to the wild type enzyme); W437T (increased Km compared to the wild type enzyme); W461T (increased Km compared to the wild type enzyme); W71T (increased Km compared to the wild type enzyme)
Purification: Sephacryl S-300 gel filtration and Resource-Q column chromatography

Enzyme: EC 6.3.5.5: carbamoyl-phosphate synthase (glutamine-hydrolysing).
Saha 1999, Names used: CPS II (glutamine-dependent); CPS III (glutamine- and N-acetyl-L-glutamine-dependent)
Delannay 1999, Protein: K-12
Simmons 1999, Protein: r (P05990) (supressor of black mutation)
Fresquet 2000, Protein: L814 [Escherichia coli, Escherichia coli L814]
Simmons 2004, Names used: CAD carbamoyl-phosphate synthetase
Serre 2004, Protein: URA2 (P07259)
Serre 2004, Names used: carbamylphosphate synthetase - aspartate transcarbamylase (multifunctional protein)
Lindsey-Boltz 2004, Names used: CAD protein
Johnson 2007, Names used: Carbamoylphosphate synthetase II; CPS